RHA1_ro05822 (Steroid-22-oyl-CoA synthetase, Q0S4D7), Rhodococcus jostii RHA1

Lipid metabolism enzyme curated in SwissLipids (SLP:000001001). Curated reactions: 2.

1. CoA + ATP + 3-oxo-23,24-bisnor-4-cholenoate => diphosphate + AMP + 3-oxo-23,24-bisnor-4-cholenoyl-CoA (RHEA:43873)
2. CoA + ATP + 3-hydroxy-9-oxo-9,10-seco-23,24-bisnor-1,3,5-cholatrienoate => diphosphate + AMP + 3-hydroxy-9-oxo-9,10-seco-23,24-bisnor-1,3,5-cholatrienoyl-CoA (RHEA:43877)